Protein: SEC23A (SEC23 homolog A, COPII component)
Species: Homo sapiens
Database: PhosphoSitePlus regulatory sites
Protein type: Motility/polarity/chemotaxis
UniProt: Q15436

Modified sites with a known effect (1):
- S207 phosphorylation: LQEMLGLsKVPLTQA | domain Sec23_trunk | function: molecular association, regulation | protein binding: SEC31A (disrupted) | PMID 28486929
